MNXR192970: enoyl-CoA hydratase

Reaction: (3S)-3,4-dihydroxybutanoyl-CoA (MNXM1132261) = 4-hydroxycrotonyl-CoA (MNXM65411) + H2O (WATER)
Mass and charge balanced.
Compounds:
- (3S)-3,4-dihydroxybutanoyl-CoA (MNXM1132261; metacycM:CPD-22849), C25H38N7O19P3S, charge -4, SMILES CC(C)(COP(=O)([O-])OP(=O)([O-])OC[C@H]1O[C@@H](N2C=NC3=C2N=CN=C3N)[C@H](O)[C@@H]1OP(=O)([O-])[O-])[C@@H](O)C(=O)NCCC(=O)NCCSC(=O)C[C@@H](O)CO
- 4-hydroxycrotonyl-CoA (MNXM65411; metacycM:OH-CROTONYL-COA), C25H36N7O18P3S, charge -4, SMILES CC(C)(COP(=O)([O-])OP(=O)([O-])OC[C@H]1O[C@@H](N2C=NC3=C2N=CN=C3N)[C@H](O)[C@@H]1OP(=O)([O-])[O-])[C@@H](O)C(=O)NCCC(=O)NCCSC(=O)/C=C/CO
- H2O (WATER; mnx:WATER), H2O, charge 0, SMILES [H]O[H]
EC numbers: 4.2.1.17 (enoyl-CoA hydratase)

The same reaction in each source database:
- MetaCyc RXN-21223: (3S)-3,4-dihydroxybutanoyl-CoA <=> 4-hydroxycrotonyl-CoA + H2O
